Targeting Metabolic Pathways of Myeloid Cells Improves Cancer Immunotherapy
Targeting Metabolic Pathways of Myeloid Cells Improves Cancer Immunotherapy. Jianying Li, et al. Front Cell Dev Biol. 2021;9:747863. PMC8721007, F3

The metabolic features of TAM. The tumor-infiltrating TAMs upregulate glycolysis pathway to regulate their migration and pro-metastatic capability, while promote amino acid and fatty acid metabolism to support their immunosuppressive function. “↑” indicates “increase.” PDK1, Pyruvate Dehydrogenase Kinase 1; PGK1, Phosphoglycerate Kinase 1; GCK, Glucokinase; HK2, Hexokinase 2; ENO1, Enolase 1; PKM2, Pyruvate kinase isozymes M1/M2; GLUT1, Glucose transporter 1; GLUL, Glutamate-Ammonia Ligase; GS, Glutamine synthetase.

Text mining of the figure suggests these Homo sapiens genes: TAM, PDK1, PGK1, GCK, HK2, ENO1, GLUL, CD36, ACY1
